Focal adhesion signaling highlighted in KEGG pathway analysis in parallel with SPIA pathway analysis by using microarray result of SNU-2414 set
Establishment and Characterization of Paired Primary and Peritoneal Seeding Human Colorectal Cancer Cell Lines: Identification of Genes That Mediate Metastatic Potential. Soon-Chan Kim, et al. Transl Oncol. 2018 Oct;11(5):1232-1243. PMC6097464, Supplementary Figure 9

Focal adhesion signaling highlighted in KEGG pathway analysis in parallel with SPIA pathway analysis by using microarray result of SNU-2414 set. Genes that were upregulated more than two-fold were highlighted in red in KEGG diagram and the list from SPIA pathway. Genes that were downregulated more than two-fold were highlighted in blue in KEGG diagram and the list from SPIA pathway. Genes that were up- or downregulated more than 1.5-fold were highlighted in purple in KEGG diagram.

Candidate Homo sapiens genes, from OCR of the figure and alias matching: THBS1, LAMA3, LAMC2, BAMBI, LAMC1, ITGAV, TNF, LTA, FST, UNG, ITGAD, GP1BB
